Citrates
Homo sapiens, Comparative Toxicogenomics Database, MeSH D002951

Citrates results in increased expression of protein:
- ITGAM (PMID 8595612)

Citrates results in decreased expression of protein:
- SELL (PMID 8595612)

Effects on cell and tissue processes:
- [Zoledronic Acid affects regulation of cellular metabolic process] which results in decreased abundance of Citrates, in Kidney Tubules, Proximal, Epithelial Cells, Cell Line (PMID 28871336)
